ARNT
Type: protein
Organism: Homo sapiens
Identifier: P27540
Protein name: Aryl hydrocarbon receptor nuclear translocator

Curated causal relations that act on it:
ROS (stimulus) increases the expression of ARNT (indirect).
  Evidence (PMID 22387692): Although the regulation mechanism of the ARNT expression is largely unknown, earlier studies reported that the human ARNT protein level was decreased by hydrogen peroxide or reactive oxygen species.

SIM1 (Single-minded homolog 1) up-regulates the activity of ARNT by binding.
  Evidence (PMID 9020169; in vitro; 2): We demonstrate that both SIM1 and SIM2 can heterodimerize via their helix-loop-helix·PAS regions with ARNT, but not with AHR, and that they do not form homodimers. Furthermore, SIM1 may have a dual role, both negatively affecting AHR·ARNT binding to the XRE and also acting in concert with ARNT as a novel DNA-binding heterodimer.

SIM2 (Single-minded homolog 2) up-regulates the activity of ARNT by binding.
  Evidence (PMID 9020169; in vitro; 2): We demonstrate that both SIM1 and SIM2 can heterodimerize via their helix-loop-helix·PAS regions with ARNT, but not with AHR, and that they do not form homodimers. Furthermore, SIM1 may have a dual role, both negatively affecting AHR·ARNT binding to the XRE and also acting in concert with ARNT as a novel DNA-binding heterodimer.

SIM1 (Single-minded homolog 1) down-regulates the activity of ARNT by binding; target in AHR-ARNT.
  Evidence (PMID 9020169; in vitro; 2): SIM1 can inhibit AHR·ARNT binding to the XRE and can inhibit expression from an XRE-driven reporter gene indicates that SIM1 may act as negative regulator of transcription as well as a positive regulator. The above inhibitory effects may result from SIM1 competing with AHR for binding to ARNT, although we cannot exclude the possibility that SIM1 may also have other inhibitory effects of AHR·ARNT activity. In a similar fashion, SIM1 may act as a negative regulator of all ARNT-dependent genes.

CSNK2A1 (Casein kinase II subunit alpha) down-regulates ARNT by phosphorylation at Ser77 (DKERFARsDDEQSSA).
  Evidence (PMID 16129408; Homo sapiens): Here, we show that arnt and alt arnt proteins are differentially phosphorylated by protein kinase ckii in vitro. Phosphorylation had an inhibitory effect on dna-binding to an e-box probe by alt arnt, but not arnt, homodimers. This inhibitory phosphorylation occurs through ser77.